Crhbp (MGI:MGI:88497)
Organism: Mus musculus
Type: Gene Ontology causal activity model

Annotated activities:
- Crhbp has corticotropin-releasing hormone binding [PMID 7556876]
- Crhbp acts causally upstream of or within hormone metabolic process [PMID 7556876]